Keap1/Nrf2 pathway in the frontiers of cancer and non-cancer cell metabolism
Keap1/Nrf2 pathway in the frontiers of cancer and non-cancer cell metabolism. Dionysios V. Chartoumpekis, et al. Biochem Soc Trans. 2015 Aug 1;43(4):639-644. PMC4613493, F1

The enzymes that are highlighted with green colour have been described to be regulated by Nrf2. Information about the depicted reactions was collected from UniProt.

Automatic matches of the figure's words to Homo sapiens gene names (unchecked): TKT, TALDO1, PGD, IDH1, ME1
